Relations of Homo sapiens HSPA8P4 in Comparative Toxicogenomics Database, through Pathway Commons

HSPA8P4 is affected by S-(1,2-dichlorovinyl)-L-cysteine [PMID 35811015]; lipopolysaccharide [PMID 35811015].